SF3A1 (Homo sapiens): relations recorded in Comparative Toxicogenomics Database
Gene-to-gene relations here were derived automatically, often by joining two papers through a shared chemical. They need not mean that one gene acts on the other.

SF3A1 has its expression controlled by NOG [PMID 27188386].
SF3A1 has its state changed by OGA.
SF3A1 is affected by 4,4'-sulfonyldiphenol [PMID 34186270]; FR900359 [PMID 37730182]; N(alpha)-methyl-L-tryptophan [PMID 31054353]; Resveratrol [PMID 23557933]; Yessotoxin [PMID 30679557]; aflatoxin B1 [PMID 27153756]; atrazine [PMID 22378314]; benzo[a]pyrene [PMID 27901495]; butanal [PMID 26079696]; cadmium atom [PMID 35301059]; caffeine [PMID 35688186]; cannabidiol [PMID 34122009]; cisplatin [PMID 27594783]; coumarin [PMID 35688186]; cyclosporin A [PMID 25562108, 27989131]; deoxynivalenol [PMID 31863870, 35307453]; diazinon [PMID 22964155]; dicrotophos [PMID 28302478]; disodium selenite [PMID 18175754]; dorsomorphin [PMID 27188386]; enzyme inhibitor [PMID 23301498]; ivermectin [PMID 32959892]; methylmercury chloride [PMID 23179753, 26272509, 27188386]; paracetamol [PMID 22230336]; ribonucleotide.
SF3A1 is affected by torkinib [PMID 30679557]; valproic acid [PMID 25979313].